Model of E2F2-mediated regulation of the Ahr pathway
Differential Proteomics Analysis Reveals a Role for E2F2 in the Regulation of the Ahr Pathway in T Lymphocytes. Mikel Azkargorta, et al. Mol Cell Proteomics. 2010 Oct;9(10):2184-2194. PMC2953915, F7

Model of E2F2-mediated regulation of the Ahr pathway. E2F2 represses the expression of Ahr pathway components Ahr, Aip and Arnt. In the absence of E2F2, higher levels of Ahr pathway gene products accumulate in the cytosol. In response to xenobiotics, E2F2-deficient cells exhibit greater Ahr-dependent transcriptional activation, resulting in increased apoptosis.

Text mining of the figure suggests these Homo sapiens genes: E2F2, AHR, ARNT, AIP, AHRR, FAN1
